L-arginine + ATP + H(+) = L-arginyl-AMP + diphosphate
Rhea reaction RHEA:62496

Participants:
- L-arginine [L-argininium(1+)]: CHEBI:32682; formula C6H15N4O2, charge 1; SMILES NC(=[NH2+])NCCC[C@H]([NH3+])C(=O)[O-]
- ATP [ATP(4−)]: CHEBI:30616; formula C10H12N5O13P3, charge -4; SMILES Nc1ncnc2c1ncn2[C@@H]1O[C@H](COP(=O)([O-])OP(=O)([O-])OP(=O)([O-])[O-])[C@@H](O)[C@H]1O
- H(+) [hydron]: CHEBI:15378; formula H, charge 1; SMILES [H+]
- L-arginyl-AMP [L-arginyl-AMP(1+)]: CHEBI:144944; formula C16H27N9O8P, charge 1; SMILES NC(=[NH2+])NCCC[C@H]([NH3+])C(=O)OP(=O)([O-])OC[C@H]1O[C@@H](n2cnc3c(N)ncnc32)[C@H](O)[C@@H]1O
- diphosphate [diphosphate(3−)]: CHEBI:33019; formula HO7P2, charge -3; SMILES O=P([O-])([O-])OP(=O)([O-])O
Reaction SMILES (left to right): NC(=[NH2+])NCCC[C@H]([NH3+])C(=O)[O-].NC1=NC=NC2=C1N=CN2[C@@H]1O[C@H](COP(=O)([O-])OP(=O)([O-])OP(=O)([O-])[O-])[C@@H](O)[C@H]1O.[H+]>>NC(=[NH2+])NCCC[C@H]([NH3+])C(=O)OP(=O)([O-])OC[C@H]1O[C@@H](N2C=NC3=C2N=CN=C3N)[C@H](O)[C@@H]1O.O=P([O-])([O-])OP(=O)([O-])O
Status: approved, chemically balanced.
Cross-references: MetaCyc RXN-19498; KEGG R12572
Comment: RHEA:62496 part of RHEA:62492

Literature: PMID:17159203
